EC 3.6.1.5: apyrase (BRENDA) (part 9 of 9)
Reaction: a nucleoside 5'-diphosphate + H2O = a nucleoside 5'-phosphate + phosphate

Protein in Anopheles gambiae: studied in [Lombardo 2009]; apy (Q9TW03) [Thievent 2019]
Natural substrates and products in Anopheles gambiae: ADP + H2O -> AMP + phosphate [Thievent 2019]
Function in Anopheles gambiae: physiological function (mosquitoes infected by sporozoites, the infectious stage of malaria, bite more frequently than uninfected mosquitoes. One of the mechanisms underlying this behavioural change appears to be that the sporozoites decrease the activity of apyrase, an ADP-degrading enzyme that helps the mosquitoes to locate blood. Using the parasite Plasmodium berghei and the mosquito Anopheles gambiae, it is confirmed that sporozoite infection alters the hostseeking behaviour of mosquitoes by making them more likely to refeed after a first blood meal, and that apyrase activity is one of the mechanisms of the increased biting persistence and motivation of infectious mosquitoes. Apyrase activity decreases as the sporozoite load increases, and mosquitoes with lower apyrase activity take up less blood) [Thievent 2019]
Source tissue in Anopheles gambiae: adult [Lombardo 2009]; embryo [Lombardo 2009]; larva [Lombardo 2009]; salivary gland (salivary gland-specific apyrase, developmental- and tissue-specific enzyme expression) [Lombardo 2009]; salivary gland [Thievent 2019]
pH optimum in Anopheles gambiae: 9 (assay at) [Thievent 2019]
Temperature optimum in Anopheles gambiae: 37 °C (assay at) [Thievent 2019]
Cloning in Anopheles gambiae: DNA and amino acid sequence determination and analysis of the salivary gland-specific apyrase, genotyping and promoter analysis, developmental- and tissue-specific gene expression in three Anopheles gambiae transgenic lines, overview [Lombardo 2009]
Names used in Anopheles gambiae: Apy [Lombardo 2009, Thievent 2019]

Protein in Triticosecale Wittmack: triticale [Komoszynski 1996]
Natural substrates and products in Triticosecale Wittmack: ADP + H2O -> AMP + phosphate [Komoszynski 1996]; ATP + 2 H2O -> AMP + 2 phosphate [Komoszynski 1996]
Inhibitors (-) in Triticosecale Wittmack: sodium deoxycholate [Komoszynski 1996]
Specific activity in Triticosecale Wittmack: 0.24 µmol/min/mg (ADP, homogenate of tissue) [Komoszynski 1996]; 0.28 µmol/min/mg (ATP, homogenate of tissue) [Komoszynski 1996]; 0.52 µmol/min/mg (ADP, cytoplasm) [Komoszynski 1996]; 0.6 µmol/min/mg (ATP, cytoplasm) [Komoszynski 1996]; 2.7 µmol/min/mg (ADP, microsome) [Komoszynski 1996]; 3.6 µmol/min/mg (ATP, microsome) [Komoszynski 1996]
Localisation in Triticosecale Wittmack: cytosol [Komoszynski 1996]; microsome [Komoszynski 1996]

Protein in Zea mays: studied in [Komoszynski 1996]
Natural substrates and products in Zea mays: ADP + H2O -> AMP + phosphate [Komoszynski 1996]; ATP + 2 H2O -> AMP + 2 phosphate [Komoszynski 1996]
Inhibitors (-) in Zea mays: sodium deoxycholate [Komoszynski 1996]
Specific activity in Zea mays: 0.01 µmol/min/mg (ATP, ADP homogenate of tissue) [Komoszynski 1996]; 0.08 µmol/min/mg (ATP, microsome) [Komoszynski 1996]; 0.1 µmol/min/mg (ADP, microsome) [Komoszynski 1996]; 1.1 µmol/min/mg (ATP, cytoplasm) [Komoszynski 1996]; 1.4 µmol/min/mg (ADP, cytoplasm) [Komoszynski 1996]
Localisation in Zea mays: cytosol [Komoszynski 1996]; microsome [Komoszynski 1996]

Protein in Trichomonas vaginalis: studied in [de Aguiar Matos 2001]
Substrates and products in Trichomonas vaginalis: ADP + H2O -> AMP + phosphate (119% of activity compared to ATP) [de Aguiar Matos 2001]; ATP + 2 H2O -> AMP + 2 phosphate [de Aguiar Matos 2001]; ITP + 2 H2O -> IMP + 2 phosphate (109% of activity compared to ATP) [de Aguiar Matos 2001]; UDP + H2O -> UMP + phosphate (104% of activity compared to ATP) [de Aguiar Matos 2001]
Metals and ions in Trichomonas vaginalis: Ca2+ (required) [de Aguiar Matos 2001]
Inhibitors (-) in Trichomonas vaginalis: not inhibitory: ouabain, N-ethylmaleimide, orthovanadate, levamisole, P1,P5-di(adenosine 5)pentaphosphate [de Aguiar Matos 2001]; Sodium azide (not inhibitory at 5 mM, up to 37% inhibition at 20 mM) [de Aguiar Matos 2001]
KM in Trichomonas vaginalis: 0.049 mM for ATP (pH 7.2, 37°C) [de Aguiar Matos 2001]; 0.05 mM for ADP (pH 7.2, 37°C) [de Aguiar Matos 2001]
pH range in Trichomonas vaginalis: 6-8 [de Aguiar Matos 2001]

Protein in Gossypium hirsutum: variant TM-1 [Clark 2010]
Substrates and products in Gossypium hirsutum: ATP + 2 H2O -> AMP + 2 phosphate [Clark 2010]
Function in Gossypium hirsutum: physiological function (ectoapyrase and extracellular nucleotides play a significant role in regulating cotton fiber growth) [Clark 2010]
Expression in Gossypium hirsutum: up-regulated (APY1 and APY2 are up-regulated when cotton fibers enter their rapid growth phase) [Clark 2010]
Source tissue in Gossypium hirsutum: fiber [Clark 2010]; plant ovule [Clark 2010]
Names used in Gossypium hirsutum: APY1 (isoform) [Clark 2010]; APY2 (isoform) [Clark 2010]; ecto-nucleoside triphosphate-diphosphohydrolase [Clark 2010]; ectoapyrase [Clark 2010]; nucleoside triphosphate-diphosphohydrolase [Clark 2010]

Protein in Aedes albopictus: APY (E0D877) [Dong 2012]
Natural substrates and products in Aedes albopictus: ATP + 2 H2O -> AMP + 2 phosphate [Dong 2012]; apyrases hydrolyze the phosphodiester bonds of nucleoside tri- and diphosphates to orthophosphate and mononucleodides [Dong 2012]
Metals and ions in Aedes albopictus: Ca2+ (required) [Dong 2012]
Function in Aedes albopictus: physiological function (apyrases can inhibit platelet activation by depletion of adenosine diphosphate) [Dong 2012]
Source tissue in Aedes albopictus: salivary gland [Dong 2012]
pH optimum in Aedes albopictus: 7.5 (assay at) [Dong 2012]
Temperature optimum in Aedes albopictus: 37 °C (assay at) [Dong 2012]
Cloning in Aedes albopictus: expression of His-tagged enzyme in Escherichia coli [Dong 2012]
Purification in Aedes albopictus: recombinant His-tagged enzyme from Escherichia coli by nickel affinity chromatography, denaturing by urea and renaturing using glutathione and dialysis [Dong 2012]
Names used in Aedes albopictus: ATP diphosphohydrolase [Dong 2012]

Protein in Leishmania major: LMJF_15_0030 (Q4QFI1) [Paes-Vieira 2018]
Natural substrates and products in Leishmania major: GDP + H2O => GMP + phosphate [Paes-Vieira 2018]; GTP + H2O => GDP + phosphate [Paes-Vieira 2018]
Function in Leishmania major: evolution (nucleoside triphosphate diphosphohydrolases (NTPDases) belong to the GDA1/CD39 protein superfamily, E-NTPDase family. Existence of several isoforms with different specificities with respect to divalent cations (magnesium, calcium, manganese, and zinc) and substrates) [Paes-Vieira 2018]
Localisation in Leishmania major: intracellular [Paes-Vieira 2018]
Cloning in Leishmania major: gene LMJF_15_0030, sequence comparisons [Paes-Vieira 2018]
Names used in Leishmania major: ATP diphosphohydrolase [Paes-Vieira 2018]; LmjF15.0030 (locus name) [Paes-Vieira 2018]; LmNTPDase 1 [Paes-Vieira 2018]; NTPD1 [Paes-Vieira 2018]; nucleoside triphosphate diphosphohydrolase [Paes-Vieira 2018]

Protein in Canis lupus: dog [Knowles 1983]
Natural substrates and products in Canis lupus: ADP + H2O -> AMP + phosphate [Knowles 1983]; ATP + 2 H2O -> AMP + 2 phosphate [Knowles 1983]
Substrates and products in Canis lupus: neglible hydrolysis of AMP [Knowles 1983]
Metals and ions in Canis lupus: Ca2+ (either Mg2+ or Ca2+ required for activity) [Knowles 1983]; Mg2+ (either Mg2+ or Ca2+ required for activity) [Knowles 1983]
Inhibitors (-) in Canis lupus: fluoride [Knowles 1983]; N3- [Knowles 1983]
Localisation in Canis lupus: membrane [Knowles 1983]
Source tissue in Canis lupus: kidney [Knowles 1983]

Protein in Orchopeas howardi / Xenopsylla cheopis: studied in [Ribeiro 1990]
Natural substrates and products in Orchopeas howardi / Xenopsylla cheopis: ADP + H2O -> AMP + phosphate [Ribeiro 1990]; ATP + 2 H2O -> AMP + 2 phosphate (inhibition of platelet aggregation) [Ribeiro 1990]
Substrates and products in Orchopeas howardi / Xenopsylla cheopis: ATP + 2 H2O -> AMP + 2 phosphate [Ribeiro 1990]; neglible hydrolysis of AMP [Ribeiro 1990]
Metals and ions in Orchopeas howardi / Xenopsylla cheopis: Ca2+ (function enhanced, not essential) [Ribeiro 1990]; Mg2+ (function enhanced, not essential) [Ribeiro 1990]
Source tissue in Orchopeas howardi / Xenopsylla cheopis: salivary gland [Ribeiro 1990]
pH optimum in Orchopeas howardi / Xenopsylla cheopis: 7-8 [Ribeiro 1990]
pH range in Orchopeas howardi / Xenopsylla cheopis: 6.5-9.5 [Ribeiro 1990]

Protein in Oropsylla bacchi: studied in [Ribeiro 1990]
Natural substrates and products in Oropsylla bacchi: ADP + H2O -> AMP + phosphate [Ribeiro 1990]; ATP + 2 H2O -> AMP + 2 phosphate [Ribeiro 1990]
Substrates and products in Oropsylla bacchi: neglible hydrolysis of AMP [Ribeiro 1990]
Metals and ions in Oropsylla bacchi: Ca2+ (function enhanced, not essential) [Ribeiro 1990]; Mg2+ (function enhanced, not essential) [Ribeiro 1990]
Source tissue in Oropsylla bacchi: salivary gland [Ribeiro 1990]
pH optimum in Oropsylla bacchi: 7-8 [Ribeiro 1990]
pH range in Oropsylla bacchi: 6.5-9.5 [Ribeiro 1990]

Protein in Drosophila melanogaster: enzymes NT5E-1 and NT5E-2 encoded by genes CG4827 and CG30104 [Fenckova 2011]
Natural substrates and products in Drosophila melanogaster: ATP + 2 H2O -> AMP + 2 phosphate (CG5276 functions as apyrase converting extracellular ATP to ADP and AMP) [Fenckova 2011]
Function in Drosophila melanogaster: evolution (CG5276 belongs to another family of calcium-activated nucleotidases. CG5276 may represent an apyrase related to calcium-activated nucleotidases) [Fenckova 2011]; physiological function (unlike NT5E-1, NT5E-2 seems to play a specific role in male reproduction since it is expressed more strongly in males than in females and is expressed specifically in testis) [Fenckova 2011]
Localisation in Drosophila melanogaster: cell surface [Fenckova 2011]; membrane [Fenckova 2011]
Source tissue in Drosophila melanogaster: S2 cell [Fenckova 2011]; testis (specific expression of NT5E-2) [Fenckova 2011]
Names used in Drosophila melanogaster: ecto-5'-nucleotidase [Fenckova 2011]

Protein in Sulfolobus acidocaldarius: studied in [Wakagi 1985]
Inhibitors (-) in Sulfolobus acidocaldarius: not inhibitory: N,N'-dicyclohexylcarbodiimide, azide, oligomycin, N'-ethylmaleimide, p-chloromercuribenzoate, orthovanadate, or ouabain [Wakagi 1985]; sulfate [Wakagi 1985]
Localisation in Sulfolobus acidocaldarius: membrane [Wakagi 1985]
pH optimum in Sulfolobus acidocaldarius: 2.5 [Wakagi 1985]
Thermal stability in Sulfolobus acidocaldarius: 89 °C (20 min, no loss of activity) [Wakagi 1985]

Protein in Candida parapsilosis CCT3834: studied in [Kiffer-Moreira 2010]
Substrates and products in Candida parapsilosis CCT3834: ADP + 2 H2O -> adenosine + 2 phosphate (82.2% activity compared to ATP) [Kiffer-Moreira 2010]; ATP + 2 H2O -> AMP + 2 phosphate (100% activity) [Kiffer-Moreira 2010]; GTP + 2 H2O -> GMP + 2 phosphate (20.7% activity compared to ATP) [Kiffer-Moreira 2010]; ITP + 2 H2O -> IMP + 2 phosphate (70.7% activity compared to ATP) [Kiffer-Moreira 2010]; UTP + 2 H2O -> UMP + 2 phosphate (43.3% activity compared to ATP) [Kiffer-Moreira 2010]

Protein in Mus musculus BALB/c: Entpd1 (P55772) [Dias 2017]
Natural substrates and products in Mus musculus BALB/c: ADP + H2O -> AMP + phosphate [Dias 2017]; ATP + H2O -> ADP + phosphate [Dias 2017]; GTP + H2O -> GDP + phosphate [Dias 2017]; UTP + H2O -> UDP + phosphate [Dias 2017]
Substrates and products in Mus musculus BALB/c: adenine nucleotides are the best substrates. The other nucleotides (GTP, UTP, GDP, and UDP) are also hydrolyzed when added to the reaction instead of ATP or ADP, which demonstrates a broad substrate specificity for E-NTPDase expressed on the surface of peritoneal cavity cells [Dias 2017]

Protein in Xenopus laevis: expression during all developmental stages tested [Devader 2006]
Localisation in Xenopus laevis: endoplasmic reticulum (and some secretion, enzyme expressed in HEK 293 cell) [Devader 2006]; extracellular (mainly localized to endoplasmic reticulum, plus some secretion, enzyme expressed in HEK 293 cell) [Devader 2006]
Source tissue in Xenopus laevis: embryo (enzyme is widely distributed in the embryo, from late neurulae through to late tailbud stages) [Devader 2006]
Names used in Xenopus laevis: XAPY [Devader 2006]

Protein in Rattus norvegicus Sprague-Dawley: Entpd2 (O35795), Entpd1 (P97687), Entpd8 (Q5DRK1) (Entpd2 (O35795): NTPDase2; Entpd1 (P97687): NTPDase1; Entpd8 (Q5DRK1): NTPDase8) [Fausther 2012]
Natural substrates and products in Rattus norvegicus Sprague-Dawley: ADP + H2O -> AMP + phosphate [Fausther 2012]; ATP + 2 H2O -> AMP + 2 phosphate [Fausther 2012]; ATP + H2O -> ADP + phosphate (ATP incubated with NTPDase2 is readily converted into ADP, but very poorly into AMP) [Fausther 2012]
Substrates and products in Rattus norvegicus Sprague-Dawley: ATP + 2 H2O -> AMP + 2 phosphate (sequential dephosphorylation of ATP to ADP and then AMP) [Fausther 2012]

Substrates and products in Bacillus subtilis 168: CDP-choline + H2O -> ? [Xu 2004]; FAD + H2O -> ? [Xu 2004]; GDP-mannose + H2O -> ? [Xu 2004]; UTP + 2 H2O -> UMP + 2 phosphate [Xu 2004]

Protein in Toxoplasma gondii RH: propagated in BALB/c mice [Tonin 2015]
Natural substrates and products in Toxoplasma gondii RH: ADP + H2O -> AMP + phosphate [Tonin 2015]; ATP + H2O -> ADP + phosphate [Tonin 2015]
Substrates and products in Toxoplasma gondii RH: the activity of NTPDase for substrate ATP is superior to ADP. For the hydrolysis of ATP, a decreasing curve is observed, since increased concentration of substrate consequently reduces NTPDase activity. The opposite occurs with the hydrolysis of ADP, since increases in NTPDase activity are directly proportional to the elevation of substrate in the reaction [Tonin 2015]

Protein in Leishmania infantum MHOM/BR/1972/BH46: studied in [Maia 2019a]; LINJ_15_0030 (A4HWA0) [Maia 2019b]
Natural substrates and products in Leishmania infantum MHOM/BR/1972/BH46: ADP + H2O -> AMP + phosphate [Maia 2019a]; ATP + H2O -> ADP + phosphate [Maia 2019a]

Protein in Leishmania braziliensis MHOM/BR/1975/M2903: studied in [Porcino 2012]
Substrates and products in Leishmania braziliensis MHOM/BR/1975/M2903: ADP + H2O -> AMP + phosphate [Porcino 2012]; ATP + 2 H2O -> AMP + 2 phosphate (highest activity) [Porcino 2012]

Protein in Kitasatospora aureofaciens RIA 57: studied in [Curdova 1982]

Protein in no activity by Arabidopsis thaliana isozyme AtAPY7: UniProt ID F4JSH1, clade III apyrase enzyme, no NTPase and NDPase activity [Chiu 2015]

Protein in Arabidopsis thaliana ecotype Columbia, CS907: APY2 (Q9SPM5), APY1 (Q9SQG2) [Veerappa 2019]

References:
[Curdova 1982] Curdova, E.; Jechova, V.; Hostalek, Z. Properties of apyrase and inorganic pyrophosphatase in Streptomyces aureofaciens (1982), Folia Microbiol. (Praha), 27, 159-166.
[Knowles 1983] Knowles, A.F.; Isler, R.E.; Reece, J.F. The common occurrence of ATP diphosphohydrolase in mammalian plasma membranes (1983), Biochim. Biophys. Acta, 731, 88-96.
[Komoszynski 1996] Komoszynski, M.A. Comparative studies of animal and plant apyrases (ATP diphosphohydrolase EC 3.6.1.5) with application of immunological techniques and various ATPase inhibitors (1996), Comp. Biochem. Physiol. B, 113, 581-591.
[Ribeiro 1990] Ribeiro, J.M.C.; Vaughan, J.A.; Azad, A.F. Characterization of the salivary apyrase activity of three rodent flea species (1990), Comp. Biochem. Physiol. B, 95, 215-219.
[de Aguiar Matos 2001] de Aguiar Matos, J.A.; Borges, F.P.; Tasca, T.; Bogo, M.R.; De Carli, G.A.; da Graca Fauth, M.; Dias, R.D.; Bonan, C.D. Characterisation of an ATP diphosphohydrolase (Apyrase, EC 3.6.1.5) activity in Trichomonas vaginalis (2001), Int. J. Parasitol., 31, 770-775.
[Devader 2006] Devader, C.; Webb, R.J.; Thomas, G.M.; Dale, L. Xenopus apyrase (xapy), a secreted nucleotidase that is expressed during early development (2006), Gene, 367, 135-141.
[Xu 2004] Xu, W.; Jones, C.R.; Dunn, C.A.; Bessman, M.J. Gene ytkD of Bacillus subtilis encodes an atypical nucleoside triphosphatase member of the Nudix hydrolase superfamily (2004), J. Bacteriol., 186, 8380-8384.
[Wakagi 1985] Wakagi, T.; Oshima, T. Membrane-bound ATPase of a thermoacidophilic archaebacterium, Sulfolobus acidocaldarius (1985), Biochim. Biophys. Acta, 817, 33-41.
[Lombardo 2009] Lombardo, F.; Lycett, G.J.; Lanfrancotti, A.; Coluzzi, M.; Arca, B. Analysis of apyrase 5 upstream region validates improved Anopheles gambiae transformation technique (2009), BMC Res. Notes, 2, 24.
[Kiffer-Moreira 2010] Kiffer-Moreira, T.; Fernandes Sampaio, M.E.; Alviano, D.S.; Axelband, F.; Cesar, G.V.; Cosentino-Gomes, D.; Rodrigues, M.L.; Nimrichter, L.; Vieyra, A.; Alviano, C.S.; Meyer-Fernandes, J.R. Biochemical characterization of an ecto-ATP diphosphohydrolase activity in Candida parapsilosis and its possible role in adenosine acquisition and pathogenesis (2010), FEMS Yeast Res., 10, 735-746.
[Clark 2010] Clark, G.; Torres, J.; Finlayson, S.; Guan, X.; Handley, C.; Lee, J.; Kays, J.E.; Chen, Z.J.; Roux, S.J. Apyrase (nucleoside triphosphate-diphosphohydrolase) and extracellular nucleotides regulate cotton fiber elongation in cultured ovules (2010), Plant Physiol., 152, 1073-1083.
[Fausther 2012] Fausther, M.; Lecka, J.; Soliman, E.; Kauffenstein, G.; Pelletier, J.; Sheung, N.; Dranoff, J.; Sevigny, J. Coexpression of ecto-5'-nucleotidase/CD73 with specific NTPDases differentially regulates adenosine formation in the rat liver (2012), Am. J. Physiol. Gastrointest. Liver Physiol., 302, 447-459.
[Fenckova 2011] Fenckova, M.; Hobizalova, R.; Fric, Z.F.; Dolezal, T. Functional characterization of ecto-5-nucleotidases and apyrases in Drosophila melanogaster (2011), Insect Biochem. Mol. Biol., 41, 956-967.
[Dong 2012] Dong, F.; Fu, Y.; Li, X.; Jiang, J.; Sun, J.; Cheng, X. Cloning, expression, and characterization of salivary apyrase from Aedes albopictus (2012), Parasitol. Res., 110, 931-937.
[Porcino 2012] Porcino, G.N.; Carvalho-Campos, C.; Maia, A.C.; Detoni, M.L.; Faria-Pinto, P.; Coimbra, E.S.; Marques, M.J.; Juliano, M.A.; Juliano, L.; Diniz, V.A.; Corte-Real, S.; Vasconcelos, E.G. Leishmania (Viannia) braziliensis nucleoside triphosphate diphosphohydrolase (NTPDase 1): localization and in vitro inhibition of promastigotes growth by polyclonal antibodies (2012), Exp. Parasitol., 132, 293-299.
[Chiu 2015] Chiu, T.Y.; Lao, J.; Manalansan, B.; Loque, D.; Roux, S.J.; Heazlewood, J.L. Biochemical characterization of Arabidopsis APYRASE family reveals their roles in regulating endomembrane NDP/NMP homoeostasis (2015), Biochem. J., 472, 43-54 .
[Dias 2017] Dias, D.A.; de Barros Penteado, B.; Dos Santos, L.D.; Dos Santos, P.M.; Arruda, C.C.P.; Schetinger, M.R.C.; Leal, D.B.R.; Dos Santos Jaques, J.A. Characterization of ectonucleoside triphosphate diphosphohydrolase (E-NTPDase; EC 3.6.1.5) activity in mouse peritoneal cavity cells (2017), Cell Biochem. Funct., 35, 358-363 .
[Paes-Vieira 2018] Paes-Vieira, L.; Gomes-Vieira, A.L.; Meyer-Fernandes, J.R. NTPDase activities possible roles on Leishmania spp. infectivity and virulence (2018), Cell Biol. Int., 42, 670-682 .
[Tonin 2015] Tonin, A.; Da Silva, A.; Zanini, D.; Pelinson, L.; Schetinger, M.; Camillo, G.; Vogel, F.; de La Rue, M.; Jaques, J.; Lopes, S. Biochemical detection of enzymes NTPDase in tachyzoites of Toxoplasma gondii and possible functional correlations (2015), Comp. Clin. Pathol., 24, 393-397 .
[Maia 2019a] Maia, A.C.R.G.; Porcino, G.N.; Detoni, M.L.; Quellis, L.R.; Emidio, N.B.; Marconato, D.G.; Messias, W.F.; Soldati, L.L.; Faria-Pinto, P.; Capriles, P.V.; Coimbra, E.S.; Marques, M.J.; Vasconcelos, E.G. Leishmania infantum amastigote nucleoside triphosphate diphosphohydrolase 1 (NTPDase 1) Its inhibition as a new insight into mode of action of pentamidine (2019), Exp. Parasitol., 200, 1-6 .
[Thievent 2019] Thievent, K.; Zilio, G.; Hauser, G.; Koella, J.C. Malaria load affects the activity of mosquito salivary apyrase (2019), J. Insect Physiol., 116, 10-16 .
[Veerappa 2019] Veerappa, R.; Slocum, R.D.; Siegenthaler, A.; Wang, J.; Clark, G.; Roux, S.J. Ectopic expression of a pea apyrase enhances root system architecture and drought survival in Arabidopsis and soybean (2019), Plant Cell Environ., 42, 337-353 .
[Maia 2019b] Maia, A.C.R.G.; Porcino, G.N.; Faria-Pinto, P.; Mendes, T.V.; Antinarelli, L.M.R.; Coimbra, E.S.; Reis, A.B.; Juliano, L.; Juliano, M.A.; Marques, M.J.; Vasconcelos, E.G. Leishmania infantum nucleoside triphosphate diphosphohydrolase 1 (NTPDase 1) B-domain Antibody antiproliferative effect on the promastigotes and IgG subclass responses in canine visceral leishmaniasis (2019), Vet. Parasitol., 271, 38-44 .